Reaction catalysed:
- Cu(2+)(in) + ATP + H2O = Cu(2+)(out) + ADP + phosphate + H(+)
Rhea reactions: Cu(2+)(in) + ATP + H2O = Cu(2+)(out) + ADP + phosphate + H(+) (RHEA:10376)

Swiss-Prot proteins (12 in 9 organisms):
- Arabidopsis thaliana (Mouse-ear cress): PAA2 (B9DFX7)
- Archaeoglobus fulgidus (strain ATCC 49558 / DSM 4304 / JCM 9628 / NBRC 100126 / VC-16): copB (O30085)
- Helicobacter pylori (Campylobacter pylori): copA (P77871), copA (Q59467), copA (O08462)
- Helicobacter pylori (strain ATCC 700392 / 26695) (Campylobacter pylori): copA (P55989)
- Helicobacter pylori (strain J99 / ATCC 700824) (Campylobacter pylori J99): copA (Q9ZM69)
- Rhizobium leguminosarum bv. viciae: actP (Q9X5V3)
- Rhizobium meliloti (strain 1021) (Ensifer meliloti) (Sinorhizobium meliloti): actP1 (P58341), actP2 (P58342)
- Sinorhizobium medicae (strain WSM419) (Ensifer medicae): actP (Q9X5X3)
- Synechococcus sp. (strain ATCC 27144 / PCC 6301 / SAUG 1402/1) (Anacystis nidulans): synA (P07893)

This is EC 7.2.2.9, P-type Cu(2+) transporter.
Other names: Cu(2+)-exporting ATPase
Class: Translocases (EC 7.-.-.-) > Catalysing the translocation of inorganic cations (EC 7.2.-.-) > Linked to the hydrolysis of a nucleoside triphosphate (EC 7.2.2.-)
Comments:
- A P-type ATPase that undergoes covalent phosphorylation during the transport cycle.
- The enzyme from the termophilic bacterium Archaeoglobus fulgidus is involved in copper extrusion from the cell.
- Formerly EC 3.6.3.4.
